MetaCyc pathway: xyloglucan degradation III (cellobiohydrolase)

1 reaction in ModelSEED biochemistry, ordered through shared intermediates.

1. rxn17928 | oligoxyloglucan reducing-end-specific cellobiohydrolase | H2O + XXXG xyloglucan oligosaccharide <=> alpha-D-xylosyl-(1->6)-beta-D-glucosyl- (1->4)-beta-D-glucose + alpha-D-xylosyl-(1->6)-beta-D-glucosyl- (1->4)-beta-D-glucosyl-(6->1)-alpha-D-xylose | EC 3.2.1.150; dG'0 -3.1 +/- 0.5 kcal/mol (eQuilibrator)

Classes: Xyloglucan Degradation; Polysaccharide Degradation; Polymeric Compound Degradation; Glycan Pathways; Carbohydrate Degradation; Degradation/Utilization/Assimilation